Curated chemical-gene interactions, Comparative Toxicogenomics Database
Organism: Rattus norvegicus

The compound results in decreased activity of protein:
- Ache (PMID 18761328)

Interactions in context:
- the compound inhibits the reaction [tert-Butylhydroperoxide results in increased secretion of ACHE protein] (PMID 16903848)

Effects on cell and tissue processes:
- the compound results in decreased cholinesterase activity, in Pancreatic Stellate Cells, Cells, Cultured (PMID 30243730)

Compound: Benzenaminium, 4,4'-(3-oxo-1,5-pentanediyl)bis(N,N-dimethyl-N-2-propenyl-), Dibromide (MeSH D002093)
